EC 3.1.6.1: arylsulfatase (type I) (BRENDA) (part 2 of 5)
Reaction: an aryl sulfate + H2O = a phenol + sulfate

Substrates and products (continued):
- estrone 3-sulfate + H2O -> estrone + sulfate (reaction of EC 3.1.6.2); Pseudomonas aeruginosa, Pseudomonas aeruginosa DSM 22644 [Stevenson 2015]
- estrone 3-sulfate + H2O -> sulfate + estrone; Aspergillus oryzae, Streptomyces griseorubiginosus, Streptomyces griseorubiginosus S980-14 [Sampson 1975, Ueki 1995a]
- estrone-3-sulfate + H2O -> estrone + sulfate (100% hydrolysis by arylsulfatase ASPC, 100% hydrolysis by arylsulfatase Hp-AS); Helix pomatia [Jain 2021]
- etiocholanolone 3-sulfate + H2O -> etiocholanolone + sulfate (reaction of EC 3.1.6.2); Pseudomonas aeruginosa [Stevenson 2015]
- etoposide 4'-sulfate + H2O -> etoposide + sulfate; Streptomyces griseorubiginosus, Streptomyces sp. [Ueki 1995a, Ueki 1995b]
- ferulic acid 4-sulfate + H2O -> ferulic acid + sulfate; Helix pomatia [Correia 2019]
- hesperetin sulfate + H2O -> hesperetin + sulfate (88.9% hydrolysis by arylsulfatase ASPC); Helix pomatia [Jain 2021]
- homovanillic acid sulfate -> homovanillic acid + sulfate (93.2% hydrolysis by arylsulfatase ASPC); Helix pomatia [Jain 2021]
- hydroquinone sulfate + H2O -> hydroquinone + sulfate; Carpodesmia tamariscifolia [Knoess 1993]
- indoxyl sulfate + H2O -> indoxol + sulfate; Helix pomatia [Correia 2019]
- indoxyl sulfate + H2O -> indoxol + sulfate (weak activity); Klebsiella aerogenes [Okamura 1976]
- isoferulic acid sulfate + H2O -> isoferulic acid + sulfate (95.0% hydrolysis by arylsulfatase ASPC); Helix pomatia [Jain 2021]
- L-tyrosine sulfate + H2O -> L-tyrosine + sulfate (less than 20% hydrolysis by arylsulfatase ASPC, less than 20% hydrolysis by arylsulfatase Hp-AS); Helix pomatia [Jain 2021]
- methylumbelliferyl sulfate + H2O -> methylumbelliferone + sulfate; Carpodesmia tamariscifolia [Knoess 1993]
- methylurolithin A sulfate + H2O -> methylurolithin A + sulfate; Helix pomatia [Correia 2019]
- methylurolithin sulfate + H2O -> methylurolithin + sulfate (100% hydrolysis by arylsulfatase ASPC, 100% hydrolysis by arylsulfatase Hp-AS); Helix pomatia [Jain 2021]
- N-[(3a,5b,7b)-7-hydroxy-24-oxo-3-(sulfooxy)cholan-24-yl]-glycine -> ? + sulfate (46.8% hydrolysis by arylsulfatase ASPC); Helix pomatia [Jain 2021]
- N-acetylserotonin sulfate + H2O -> N-acetylserotonin + sulfate (100% hydrolysis by arylsulfatase ASPC, no hydrolysis by arylsulfatase Hp-AS); Helix pomatia [Jain 2021]
- N-acetyltyramine sulfate + H2O -> N-acetyltyramine + sulfate; Helix pomatia [Correia 2019]
- N-acetyltyramine-O-sulfate + H2O -> N-acetyltyramine + sulfate (77.3% hydrolysis by arylsulfatase ASPC, 100% hydrolysis by arylsulfatase Hp-AS); Helix pomatia [Jain 2021]
- N-benzyloxycarbonyl-L-Phe-L-Tyr-O-sulfate + H2O -> N-benzyloxycarbonyl-L-Phe-L-Tyr + -sulfate; Aspergillus oryzae [Sampson 1975]
- nitrocatechol sulfate + H2O -> nitrocatechol + sulfate; Haliotis iris [Clark 1988]
- nordopamine 3-sulfate + H2O -> nordopamine + sulfate; Sus scrofa [Strobel 1990]
- norepinephrine 3-sulfate + H2O -> norepinephrine + sulfate; Sus scrofa [Strobel 1990]
- norepinephrine 4-sulfate + H2O -> norepinephrine + sulfate; Sus scrofa [Strobel 1990]
- p-butenylphenol sulfate + H2O -> p-butenylphenol + sulfate (83.5% hydrolysis by arylsulfatase ASPC); Helix pomatia [Jain 2021]
- p-coumaric acid sulfate + H2O -> p-coumaric acid + sulfate; Helix pomatia [Correia 2019]
- p-coumaric acid sulfate + H2O -> p-coumaric acid + sulfate (70.2% hydrolysis by arylsulfatase ASPC, 100% hydrolysis by arylsulfatase Hp-AS); Helix pomatia [Jain 2021]
- p-cresyl sulfate + H2O -> p-cresol + sulfate; Helix pomatia [Correia 2019]
- p-cresyl sulfate + H2O -> p-cresol + sulfate (100% hydrolysis by arylsulfatase ASPC, 100% hydrolysis by arylsulfatase Hp-AS); Helix pomatia [Jain 2021]
- p-nitrocatechol sulfate + H2O -> p-nitrocatechol + sulfate; Bos taurus, Ovis aries, Capra hircus, Artemia salina [Kilic 2006, Matusiewicz 2005]
- p-nitrophenyl sulfate + H2O -> p-nitrophenol + sulfate; Sphingomonas sp., Littorina kurila, Bos taurus, Ovis aries, Capra hircus, Pseudoalteromonas carrageenovora [Kim 2004, Kusaikin 2006, Kilic 2006, Lim 2004, Kim 2005]
- paracetamol sulfate + H2O -> paracetamol + sulfate (96.4% hydrolysis by arylsulfatase ASPC); Helix pomatia [Jain 2021]
- phenyl sulfate + H2O -> phenol + sulfate; Serratia marcescens [Murooka 1980]
- phenyl sulfate + H2O -> phenol + sulfate (weak activity); Klebsiella aerogenes [Okamura 1976]
- phloroglucinol monosulfate + H2O -> phloroglucinol + sulfate; Carpodesmia tamariscifolia [Knoess 1993]
- phloroglucinol sulfate -> phloroglucinol + sulfate (98.0% hydrolysis by arylsulfatase ASPC); Helix pomatia [Jain 2021]
- quinoline-4,8-diol sulfate + H2O -> quinoline-4,8-diol + sulfate (63.0% hydrolysis by arylsulfatase ASPC); Helix pomatia [Jain 2021]
- resorcinol sulfate + H2O -> resorcinol + sulfate; Helix pomatia [Correia 2019]
- sinapic acid sulfate + H2O -> sinapic acid + sulfate (92.2% hydrolysis by arylsulfatase ASPC); Helix pomatia [Jain 2021]
- sulfated polysaccharide + H2O -> polysaccharide + sulfate; Flammeovirga pacifica [Gao 2015]
- testosterone 17-sulfate + H2O -> testosterone + sulfate (reaction of EC 3.1.6.2); Pseudomonas aeruginosa [Stevenson 2015]
- thymol sulfate + H2O -> thymol + sulfate (88.5% hydrolysis by arylsulfatase ASPC); Helix pomatia [Jain 2021]
- Tyr-O-sulfate + H2O -> Tyr + sulfate (weak activity); Klebsiella aerogenes [Okamura 1976]
- tyramine-O-sulfate + H2O -> tyramine + sulfate (weak activity); Klebsiella aerogenes [Okamura 1976]
- vanillic acid 4-sulfate + H2O -> vanillic acid + sulfate; Helix pomatia [Correia 2019]
- vinylphenol sulfate -> vinylphenol + sulfate (56.0% hydrolysis by arylsulfatase ASPC); Helix pomatia [Jain 2021]

Metals and ions:
- neither inhibitory nor activating: Ca2+, K+, Ba2+, Mg2+, Mn2+ and Sn2+; Marinomonas sp. FW-1 [Wang 2015]
- Ba2+ (1 mM, 110% of initial activity, mutant H260L); Pseudoalteromonas carrageenovora [Zhu 2017]
- Ba2+ (can partially replace Ca2+); Strongylocentrotus intermedius [Moriya 1980]
- Ca2+ (10 mM, 137% of initial activity, mutant H260L); Pseudoalteromonas carrageenovora [Zhu 2017]
- Ca2+ (required); Streptomyces griseorubiginosus, Strongylocentrotus intermedius, Streptomyces sp. [Ueki 1995a, Moriya 1980, Ueki 1995b]
- Cd2+; Helix pomatia [Tokheim 2005]
- Co2+ (1 mM, 119% of initial activity, mutant H260L); Pseudoalteromonas carrageenovora [Zhu 2017]
- Fe2+ (1 mM, more than 10% increase in specific activity); Marinomonas sp. FW-1 [Wang 2015]
- KCl (stimulates); Strongylocentrotus intermedius [Moriya 1980]
- Mg2+ (can partially replace Ca2+); Strongylocentrotus intermedius [Moriya 1980]
- Mn2+ (10 mM, 230% of initial activity, mutant H260L); Pseudoalteromonas carrageenovora [Zhu 2017]
- Na+ (1 mM, 108% of initial activity, mutant H260L); Pseudoalteromonas carrageenovora [Zhu 2017]
- NaCl (stimulates); Strongylocentrotus intermedius [Moriya 1980]
- NH4+ (25 mM, 60% activation); Klebsiella aerogenes [Okamura 1976]
- phosphate (activates hydrolysis of 4-nitrophenyl sulfate with the beta enzyme); Pseudomonas aeruginosa [Delisle 1972]
- Sr2+ (can partially replace Ca2+); Strongylocentrotus intermedius [Moriya 1980]
- sulfate (activates hydrolysis of 4-nitrophenyl sulfate with the beta enzyme); Pseudomonas aeruginosa [Delisle 1972]

Activators (+):
- Commiphora extract (schistosomical drug, activating to enzyme. No effect on immunological properties of enzyme); Mus musculus [Balbaa 2006]
- EDTA (10 mM, 114% of initial activity); Citrobacter braakii [Miura 2006]
- imidazole (strongly increases activity); Chlamydomonas reinhardtii [Lien 1975]

Inhibitors (-):
- ASG is not inhibited by warfarin even at concentrations close to the solubility limit; Homo sapiens [Frese 2008]
- SO42- and Ag+ ions have no effect on the enzyme activity; Artemia salina [Matusiewicz 2005]
- neither inhibitory nor activating: Ca2+, K+, Ba2+, Mg2+, Mn2+ and Sn2+; Marinomonas sp. FW-1 [Wang 2015]
- (NH4)2SO4; Streptomyces griseorubiginosus, Streptomyces sp. [Ueki 1995a, Ueki 1995b]
- 1,10-phenanthroline; Streptomyces sp. [Ueki 1995b]
- 1,2,3-benzoxathiazine 2,2-dioxide (irreversible); Pseudomonas aeruginosa [Hanson 2006]
- 1,3-phenanthroline; Streptomyces griseorubiginosus [Ueki 1995a]
- 2-(difluoromethyl)phenyl hydrogen sulfate (competitive); Pseudomonas aeruginosa [Hanson 2006]
- 2-hydroxy-4-methyl-5-nitrophenyl sulfate (substrate inhibition); Haliotis iris [Clark 1988]
- 2-mercaptoethanol; Streptomyces sp. [Ueki 1995b]
- 2-mercaptoethanol (1 mM, 70% residual activity, both free and immobilized enzyme); Pseudoalteromonas carrageenovora [Xiao 2017]
- 2-mercaptoethanol (1 mM, 81% of initial activity, mutant H260L); Pseudoalteromonas carrageenovora [Zhu 2017]
- 2-mercaptoethanol (10 mM, 43% residual activity); Flammeovirga pacifica [Gao 2015]
- 3,4-dihydro-1,2,3-benzoxathiazine 2,2-dioxide (irreversible); Pseudomonas aeruginosa [Hanson 2006]
- 3-(alpha-acetonylbenzyl)-4-hydroxycoumarin (2.5 mM results in 50% reduced activity of arylsulfatase); Gallus gallus [Ferrante 2004]
- 3H-1,2,3-benzoxathiazole 2,2-dioxide (irreversible); Pseudomonas aeruginosa [Hanson 2006]
- 4-(difluoromethyl)phenyl hydrogen sulfate (competitive); Pseudomonas aeruginosa [Hanson 2006]
- 4-nitrophenyl phosphate; Pseudomonas aeruginosa [Olguin 2008]
- 4-nitrophenyl phosphate (hydrolysis of 4-nitrophenyl sulfate); Aspergillus oryzae [Sampson 1975]
- 4-nitrophenyl sulfate (substrate inhibition); Pseudomonas aeruginosa [Delisle 1972]
- 4-nitrophenyl sulfate (substrate inhibition above 12 mM); Ovis aries [Collett 1980]
- 5-sulfosalicylic acid (strong); Carpodesmia tamariscifolia [Knoess 1993]
- Ag+; Aspergillus awamori, Aspergillus sojae [Sakurai 1980]
- Ag+ (1 mM, less than 20% residual activity, both free and immobilized enzyme); Pseudoalteromonas carrageenovora [Xiao 2017]
- AgNO3 (0.2 mM, 20-30% inhibition); Gallus gallus [Droba 1983]
- Al3+ (1 mM, less than 20% residual activity, both free and immobilized enzyme); Pseudoalteromonas carrageenovora [Xiao 2017]
- AlCl3; Streptomyces griseorubiginosus, Aspergillus awamori, Aspergillus sojae, Streptomyces sp. [Ueki 1995a, Sakurai 1980, Ueki 1995b]
- BaCl2; Streptomyces griseorubiginosus, Streptomyces sp. [Ueki 1995a, Ueki 1995b]
- Borate; Chlamydomonas reinhardtii, Aspergillus awamori, Aspergillus sojae [Lien 1975, Sakurai 1980]
- Cd2+ (1 mM, 65% of initial activity, mutant H260L); Pseudoalteromonas carrageenovora [Zhu 2017]
- Cd2+ (1 mM, less than 20% residual activity, both free and immobilized enzyme); Pseudoalteromonas carrageenovora [Xiao 2017]
- CdCl2; Aspergillus awamori, Aspergillus sojae [Sakurai 1980]
- citrate; Streptomyces griseorubiginosus, Streptomyces sp. [Ueki 1995a, Ueki 1995b]
- Cl- (slight); Hemicentrotus pulcherrimus [Sasaki 1987]
- CN-; Chlamydomonas reinhardtii [Lien 1975]
- CN- (20 mM NaCN); Pseudomonas aeruginosa [Delisle 1972]
- CN- (KCN); Klebsiella aerogenes, Serratia marcescens, Pseudomonas aeruginosa [Okamura 1976, Murooka 1980, Beil 1995]
- CN- (no inhibition); Aspergillus sojae [Sakurai 1980]
- CN- (weak inhibitor); Artemia salina [Matusiewicz 2005]
- CoCl2; Streptomyces griseorubiginosus, Streptomyces sp. [Ueki 1995a, Ueki 1995b]
- Cu2+; Strongylocentrotus intermedius, Helix pomatia [Moriya 1980, Tokheim 2005]
- Cu2+ (1 mM, 16% residual activity); Marinomonas sp. FW-1 [Wang 2015]
- Cu2+ (1 mM, 9% of initial activity, mutant H260L); Pseudoalteromonas carrageenovora [Zhu 2017]
- Cu2+ (1 mM, less than 20% residual activity, both free and immobilized enzyme); Pseudoalteromonas carrageenovora [Xiao 2017]
- Cu2+ (10 mM, 67% residual activity); Flammeovirga pacifica [Gao 2015]
- CuCl2; Streptomyces griseorubiginosus, Streptomyces sp. [Ueki 1995a, Ueki 1995b]
- Cys; Streptomyces griseorubiginosus, Streptomyces sp. [Ueki 1995a, Ueki 1995b]
- dithiothreitol; Streptomyces griseorubiginosus, Streptomyces sp. [Ueki 1995a, Ueki 1995b]
- dithiothreitol (1 mM, 69.8% of initial activity, mutant H260L); Pseudoalteromonas carrageenovora [Zhu 2017]
- dithiothreitol (10 mM, 55% residual activity); Flammeovirga pacifica [Gao 2015]
- dopamine; Klebsiella aerogenes, Serratia marcescens [Okamura 1976, Murooka 1980]
- EDTA; Streptomyces griseorubiginosus, Strongylocentrotus intermedius, Streptomyces sp. [Ueki 1995a, Moriya 1980, Ueki 1995b]
- EDTA (0.1 mM EDTA 46.8% relative activity, 0.5 mM EDTA 39.6% relative activity and 1.0 mM EDTA 30.5% relative activity compared to the control); Pseudoalteromonas carrageenovora [Kim 2005]
- EDTA (1 mM, 125.6% of initial activity, mutant H260L); Pseudoalteromonas carrageenovora [Zhu 2017]
- EDTA (10 mM, 33% residual activity); Flammeovirga pacifica [Gao 2015]
- Estrone 3-sulfate; Aspergillus oryzae [Sampson 1975]
- F- (KF); Carpodesmia tamariscifolia [Knoess 1993]
- F- (NaF); Serratia marcescens, Aspergillus awamori, Aspergillus sojae, Pseudomonas aeruginosa [Murooka 1980, Sakurai 1980, Beil 1995]
- Fe2+ (1 mM, less than 20% residual activity, both free and immobilized enzyme); Pseudoalteromonas carrageenovora [Xiao 2017]
- Fe3+; Strongylocentrotus intermedius [Moriya 1980]
- Fe3+ (1 mM, less than 20% residual activity, both free and immobilized enzyme); Pseudoalteromonas carrageenovora [Xiao 2017]
- FeCl2; Streptomyces griseorubiginosus, Streptomyces sp. [Ueki 1995a, Ueki 1995b]
- FeCl3; Streptomyces griseorubiginosus [Ueki 1995a]
- FeSO4; Aspergillus awamori, Aspergillus sojae [Sakurai 1980]
- guanidine hydrochloride (1 mM, 69.5% of initial activity, mutant H260L); Pseudoalteromonas carrageenovora [Zhu 2017]
- heparin; Eimeria tenella [Farooqui 1987]
- Hg2+ (HgCl2); Streptomyces griseorubiginosus, Aspergillus awamori, Aspergillus sojae, Streptomyces sp. [Ueki 1995a, Sakurai 1980, Ueki 1995b]
- hydroxylamine; Klebsiella aerogenes, Serratia marcescens [Okamura 1976, Murooka 1980]
- imidazole; Streptomyces sp. [Ueki 1995b]
- iodoacetate; Streptomyces griseorubiginosus, Strongylocentrotus intermedius, Streptomyces sp. [Ueki 1995a, Moriya 1980, Ueki 1995b]
- iodoacetic acid (10 mM, 48% residual activity); Citrobacter braakii [Miura 2006]
- IPTG (at concentrations from 50 micromolar up to 5000 micromolar of IPTG the activity decreases by more than 50%); Pseudoalteromonas carrageenovora [Lim 2004]
- K2HPO4; Streptomyces griseorubiginosus, Carpodesmia tamariscifolia, Streptomyces sp. [Ueki 1995a, Knoess 1993, Ueki 1995b]
- K2HPO4 (5 mM, 97-98% inhibition); Gallus gallus [Droba 1983]
- K2SO3; Streptomyces griseorubiginosus, Streptomyces sp. [Ueki 1995a, Ueki 1995b]
- KCl; Streptomyces griseorubiginosus, Streptomyces sp. [Ueki 1995a, Ueki 1995b]
- KCN (10 mM, 23% residual activity); Citrobacter braakii [Miura 2006]
- Mg2+ (1 mM, 88% of initial activity, mutant H260L); Pseudoalteromonas carrageenovora [Zhu 2017]
- Mn2+ (10 mM, 69% residual activity); Flammeovirga pacifica [Gao 2015]
- MnCl2; Streptomyces griseorubiginosus, Streptomyces sp. [Ueki 1995a, Ueki 1995b]
- molybdate; Carpodesmia tamariscifolia [Knoess 1993]
- N-benzyloxycarbonyl-L-Phe-L-Tyr-O-sulfate methyl ester (hydrolysis of 4-nitrophenyl sulfate); Aspergillus oryzae [Sampson 1975]
- Na2B4O7 (10 mM, 12% residual activity); Citrobacter braakii [Miura 2006]
- Na2SO3; Klebsiella aerogenes, Serratia marcescens, Carpodesmia tamariscifolia [Okamura 1976, Murooka 1980, Knoess 1993]
- Na3PO4; Serratia marcescens [Murooka 1980]
- Na3PO4 (competitive); Gallus gallus [Farooqui 1987]
- NaCl; Streptomyces griseorubiginosus, Streptomyces sp. [Ueki 1995a, Ueki 1995b]
- NaCl (125 mM, 20-30% inhibition); Gallus gallus [Droba 1983]
- NEM; Streptomyces griseorubiginosus, Streptomyces sp. [Ueki 1995a, Ueki 1995b]
- NiCl2; Streptomyces griseorubiginosus, Streptomyces sp. [Ueki 1995a, Ueki 1995b]
- octopamine; Klebsiella aerogenes, Serratia marcescens [Okamura 1976, Murooka 1980]
- p-(amidinophenyl)methanesulfonyl fluoride; Streptomyces griseorubiginosus [Ueki 1995a]
- p-(amidinophenyl)methanesulfonyl fluoride HCl; Streptomyces sp. [Ueki 1995b]
- p-Cresol; Pseudomonas aeruginosa [Beil 1995]
- PCMB; Streptomyces griseorubiginosus, Aspergillus awamori, Aspergillus sojae, Streptomyces sp. [Ueki 1995a, Sakurai 1980, Ueki 1995b]
- Phenolphthalein disulfate (hydrolysis of 4-nitrophenyl sulfate); Aspergillus oryzae [Sampson 1975]
- phenyl sulfamate (irreversible); Pseudomonas aeruginosa [Hanson 2006]
- phosphate; Homo sapiens [Wiegmann 2013]
- phosphate (acts as a strong, competitive ASG inhibitor, inhibition of ASG by phosphate is much stronger than by sulfate); Homo sapiens [Frese 2008]
- PMSF; Pseudomonas aeruginosa [Beil 1995]
- PMSF (0.1 mM PMSF 92.7% relative activity, 0.5 mM PMSF 82.6% relative activity and 1.0 mM PMSF 73.5% relative activity compared to the control); Pseudoalteromonas carrageenovora [Kim 2005]
- PMSF (1 mM, 15% residual activity, free enzyme, 35% residual activity, immobilized enzyme, respectively); Pseudoalteromonas carrageenovora [Xiao 2017]
- PO43-; Klebsiella aerogenes, Eimeria tenella, Hemicentrotus pulcherrimus, Carpodesmia tamariscifolia, Rattus norvegicus [Okamura 1976, Farooqui 1987, Sasaki 1987, Knoess 1993, Amoscato 1991]
- PO43- (no inhibition); Pseudomonas aeruginosa, Chlamydomonas reinhardtii [Delisle 1972, Lien 1975]
- PO43- (potent inhibitor); Artemia salina [Matusiewicz 2005]
- praziquantel (schistosomical drug, inhibitory to enzyme. No effect on immunological properties of enzyme); Mus musculus [Balbaa 2006]
- SDS; Pseudomonas aeruginosa, Rattus norvegicus [Beil 1995, Amoscato 1991]
- SDS (1 mM, 5% residual activity, free enzyme, 45% residual activity, immobilized enzyme, respectively); Pseudoalteromonas carrageenovora [Xiao 2017]
- SO32-; Rattus norvegicus [Amoscato 1991]
- SO32- (potent inhibitor); Artemia salina [Matusiewicz 2005]
- SO42-; Aspergillus oryzae, Hemicentrotus pulcherrimus, Rattus norvegicus [Sakurai 1980, Sasaki 1987, Amoscato 1991]
- SO42- (12.5 mM K2SO4, 80-85% inhibition); Gallus gallus [Droba 1983]
- SO42- (FeSO4); Aspergillus awamori, Aspergillus sojae [Sakurai 1980]
- SO42- (K2SO4); Streptomyces griseorubiginosus, Streptomyces sp. [Ueki 1995a, Ueki 1995b]
- SO42- (K2SO4; MgSO4); Carpodesmia tamariscifolia [Knoess 1993]
- SO42- (Na2SO4); Eimeria tenella [Farooqui 1987]
- SO42- (competitive); Aspergillus oryzae [Sampson 1975]
- SO42- (competitive; Na2SO4); Gallus gallus [Farooqui 1987]
- SO42- (no inhibition); Pseudomonas aeruginosa, Chlamydomonas reinhardtii [Delisle 1972, Lien 1975]
- SO42- (weak); Helix pomatia [Roy 1987]
- sodium dodecyl sulfonate; Pseudomonas aeruginosa [Beil 1995]
- sodium dodecylsulfate (1 mM, 4% residual activity); Citrobacter braakii [Miura 2006]
- sodium phenylmethane sulfonate; Pseudomonas aeruginosa [Beil 1995]
- sulfate; Homo sapiens [Frese 2008, Wiegmann 2013]
- Triton X-100 (1 mM, 15% residual activity, free enzyme, 35% residual activity, immobilized enzyme, respectively); Pseudoalteromonas carrageenovora [Xiao 2017]
- Tween 80 (1 mM, 10% residual activity, free enzyme, 60% residual activity, immobilized enzyme, respectively); Pseudoalteromonas carrageenovora [Xiao 2017]
- tyramine; Klebsiella aerogenes, Serratia marcescens, Pseudomonas aeruginosa [Okamura 1976, Murooka 1980, Beil 1995]
- tyramine (10 mM, 14% residual activity); Citrobacter braakii [Miura 2006]
- Urea (1 mM, 86% of initial activity, mutant H260L); Pseudoalteromonas carrageenovora [Zhu 2017]
- Urea (10 mM, 66% residual activity); Flammeovirga pacifica [Gao 2015]
- vanadate; Carpodesmia tamariscifolia [Knoess 1993]
- warfarin; Homo sapiens [Nino 2008]
- Zn2+; Strongylocentrotus intermedius [Moriya 1980]
- Zn2+ (1 mM, 43% residual activity); Marinomonas sp. FW-1 [Wang 2015]
- Zn2+ (1 mM, complete loss of activity, mutant H260L); Pseudoalteromonas carrageenovora [Zhu 2017]
- Zn2+ (1 mM, less than 20% residual activity, both free and immobilized enzyme); Pseudoalteromonas carrageenovora [Xiao 2017]
- Zn2+ (10 mM, 78% residual activity); Flammeovirga pacifica [Gao 2015]
- Zn2+ (ZnCl2); Streptomyces griseorubiginosus, Streptomyces sp. [Ueki 1995a, Ueki 1995b]
- Zn2+ (ZnSO4); Aspergillus awamori, Aspergillus sojae [Sakurai 1980]
- ZnCl2 (10 mM, 10% residual activity); Citrobacter braakii [Miura 2006]

Ki:
- 0.00055 mM for praziquantel (pH 6.0, 37°C); Mus musculus [Balbaa 2006]
- 0.0045 mM for phenyl sulfamate (pH 8.9, 30°C); Pseudomonas aeruginosa [Hanson 2006]
- 0.029 mM for 4-(difluoromethyl)phenyl hydrogen sulfate (pH 8.9, 30°C); Pseudomonas aeruginosa [Hanson 2006]
- 0.0292 mM for 4-nitrophenyl phosphate (wild type enzyme, in 100 mM Tris, pH 8.0, 25°C); Pseudomonas aeruginosa [Olguin 2008]
- 0.401 mM for 3H-1,2,3-benzoxathiazole 2,2-dioxide (pH 8.9, 30°C); Pseudomonas aeruginosa [Hanson 2006]
- 0.975 mM for 3,4-dihydro-1,2,3-benzoxathiazine 2,2-dioxide (pH 8.9, 30°C); Pseudomonas aeruginosa [Hanson 2006]
- 1.302 mM for 2-(difluoromethyl)phenyl hydrogen sulfate (pH 8.9, 30°C); Pseudomonas aeruginosa [Hanson 2006]

IC50:
- 0.001 mM for sulfate (at 10 mM 4-nitrocatechol sulfate); Homo sapiens [Frese 2008]
- 0.05 mM for phosphate (at 10 mM 4-nitrocatechol sulfate); Homo sapiens [Frese 2008]
- 2.4 mM for phosphate (pH 4.6, 37°C); Homo sapiens [Wiegmann 2013]
- 2.9 mM for sulfate (pH 4.6, 37°C); Homo sapiens [Wiegmann 2013]

KM:
- 0.00025 mM for 4-nitrophenyl sulfate (mutant enzyme C51S, in 100 mM Tris, pH 8.0, 25°C); Pseudomonas aeruginosa [Olguin 2008]
- 0.00029 mM for 4-nitrophenyl sulfate (wild type enzyme, in 100 mM Tris, pH 8.0, 25°C); Pseudomonas aeruginosa [Olguin 2008]
- 0.0004 mM for 4-nitrophenyl sulfate (mutant enzyme C51A, in 100 mM Tris, pH 8.0, 25°C); Pseudomonas aeruginosa [Olguin 2008]
- 0.0037 mM for 4-nitrophenyl sulfate (in presence of 1 mM CaCl2); Streptomyces griseorubiginosus [Ueki 1995a]
- 0.0066 mM for 4-Methylumbelliferyl sulfate (pH 8.9, 30°C); Pseudomonas aeruginosa [Hanson 2006]
- 0.007 mM for 4-nitrophenyl sulfate (pH 8.8, 37°C); Pseudomonas aeruginosa [Stevenson 2015]
- 0.0137 mM for 4-nitrophenyl sulfate (pH not specified in the publication, temperature not specified in the publication); Marinomonas sp. FW-1 [Wang 2015]
- 0.014 mM for Estrone 3-sulfate (pH 8.8, 37°C); Pseudomonas aeruginosa [Stevenson 2015]
- 0.017 mM for 4-nitrophenyl sulfate (in absence CaCl2); Streptomyces griseorubiginosus [Ueki 1995a]
- 0.026 mM for epiandrosterone 3-sulfate (pH 8.8, 37°C); Pseudomonas aeruginosa [Stevenson 2015]
- 0.0291 mM for 4-nitrophenyl phosphate (wild type enzyme, in 100 mM Tris, pH 8.0, 25°C); Pseudomonas aeruginosa [Olguin 2008]
- 0.0294 mM for 4-nitrophenyl sulfate (alpha enzyme); Pseudomonas aeruginosa [Delisle 1972]
- 0.042 mM for 4-nitrophenyl sulfate (pH 8.9, 30°C); Pseudomonas aeruginosa [Hanson 2006]
- 0.043 mM for 2-hydroxy-5-nitrophenyl sulfate (in presence of 400 mM acetate); Haliotis iris [Clark 1988]
- 0.0486 mM for 2-hydroxy-5-nitrophenyl sulfate (in presence of 25-400 mM acetate); Haliotis iris [Clark 1988]
- 0.05 mM for testosterone 17-sulfate (pH 8.8, 37°C); Pseudomonas aeruginosa [Stevenson 2015]
- 0.0549 mM for p-Nitrophenyl sulfate; Sphingomonas sp. [Kim 2004]
- 0.07 mM for 4-nitrophenyl sulfate (without imidazole); Chlamydomonas reinhardtii [Lien 1975]
- 0.075 mM for 4-nitrophenyl sulfate (beta enzyme); Pseudomonas aeruginosa [Delisle 1972]
- 0.0752 mM for 4-nitrophenyl phosphate (mutant enzyme C51S, in 100 mM Tris, pH 8.0, 25°C); Pseudomonas aeruginosa [Olguin 2008]
- 0.08 mM for 4-nitrophenyl sulfate; Gallus gallus [Droba 1986]
- 0.085 mM for 2-hydroxy-5-nitrophenyl sulfate (in presence of 100 mM acetate and 100 mM sulfate); Haliotis iris [Clark 1988]
- 0.105 mM for 4-nitrocatechol sulfate; Pseudomonas aeruginosa [Beil 1995]
- 0.112 mM for methylurolithin A sulfate (pH 7.0, temperature not specified in the publication); Helix pomatia [Correia 2019]
- 0.123 mM for 4-hydroxy-2-nitrophenyl sulfate (in presence of 100 mM acetate); Haliotis iris [Clark 1988]
- 0.13 mM for cerebroside 3-sulfate; Gallus gallus [Farooqui 1987]
- 0.131 mM for resorcinol sulfate (pH 7.0, temperature not specified in the publication); Helix pomatia [Correia 2019]
- 0.16 mM for 4-nitrocatechol sulfate; Carpodesmia tamariscifolia [Knoess 1993]
- 0.161 mM for ferulic acid 4-sulfate (pH 7.0, temperature not specified in the publication); Helix pomatia [Correia 2019]
- 0.166 mM for 4-nitrocatechol sulfate (beta enzyme); Pseudomonas aeruginosa [Delisle 1972]
- 0.175 mM for 4-Methylumbelliferyl sulfate (pH 7.0, temperature not specified in the publication); Helix pomatia [Correia 2019]
- 0.181 mM for 2-hydroxy-4-nitrophenyl sulfate (in presence of 100 mM acetate); Haliotis iris [Clark 1988]
- 0.193 mM for 4-hydroxy-3-nitrophenyl sulfate (in presence of 100 mM acetate); Haliotis iris [Clark 1988]
- 0.2 mM for 4-nitrocatechol sulfate (enzyme from fraction II and fraction III); Gallus gallus [Droba 1983]
- 0.2 mM for 4-nitrophenyl sulfate (with imidazole); Chlamydomonas reinhardtii [Lien 1975]
- 0.204 mM for 4-nitrocatechol sulfate (alpha enzyme); Pseudomonas aeruginosa [Delisle 1972]
- 0.21 mM for 4-nitrocatechol sulfate (pH 5.0, 37°C, wild-type); Homo sapiens [Bognar 2006]
- 0.216 mM for Indoxyl sulfate (pH 7.0, temperature not specified in the publication); Helix pomatia [Correia 2019]
- 0.23 mM for 4-nitrocatechol sulfate (enzyme from fraction I); Gallus gallus [Droba 1983]
- 0.25 mM for 4-nitrocatechol sulfate (0.25 M acetate buffer, pH 5.0); Gallus gallus [Droba 1986]
- 0.26 mM for 4-nitrocatechol sulfate (pH 5.0, 37°C, patient with cerebral palsy); Homo sapiens [Bognar 2006]
- 0.262 mM for p-coumaric acid sulfate (pH 7.0, temperature not specified in the publication); Helix pomatia [Correia 2019]
- 0.27 mM for 4-nitrophenyl sulfate; Carpodesmia tamariscifolia [Knoess 1993]
- 0.3 mM for 4-nitrocatechol sulfate; Gallus gallus [Farooqui 1987]
- 0.3 mM for 4-nitrophenyl sulfate; Chlamydomonas reinhardtii [De Hostos 1988]
- 0.341 mM for vanillic acid 4-sulfate (pH 7.0, temperature not specified in the publication); Helix pomatia [Correia 2019]
- 0.344 mM for Estrone 3-sulfate; Aspergillus oryzae [Sampson 1975]
- 0.351 mM for Estrone 3-sulfate (pH 7.0, temperature not specified in the publication); Helix pomatia [Correia 2019]
- 0.5 mM for 4-nitrocatechol sulfate (0.25 M acetate buffer, pH 5.6); Gallus gallus [Droba 1986]
- 0.5 mM for Ascorbate 2-sulfate; Strongylocentrotus intermedius [Moriya 1980]
- 0.53 mM for 4-nitrophenyl sulfate; Strongylocentrotus intermedius [Moriya 1980]
- 0.55 mM for 2-methyl-4-nitrophenyl sulfate (pH 8.9, 30°C); Pseudomonas aeruginosa [Hanson 2006]
- 0.59 mM for 4-nitrophenyl sulfate; Hemicentrotus pulcherrimus [Sasaki 1987]
- 0.66 mM for 4-nitrophenyl sulfate (mutant H260L, pH 7.5, 55°C); Pseudoalteromonas carrageenovora [Zhu 2017]
- 0.67 mM for p-Nitrophenyl sulfate (6.5 nM purified arylsulfatase incubated at 45°C and at pH 7.0 in the presence of 10 mM sulfate); Pseudoalteromonas carrageenovora [Kim 2005]
- 0.68 mM for 4-nitrocatechol sulfate (arylsulfatase B); Sus scrofa [Strobel 1990]
- 0.71 mM for 4-nitrophenyl sulfate (wild-type, pH 7.5, 55°C); Pseudoalteromonas carrageenovora [Zhu 2017]
- 0.82 mM for 4-nitrophenyl sulfate (pH 7.4, 29.85°C, pressure: 160 MPa); Helix pomatia [Stawoska 2010]
- 0.89 mM for 4-nitrophenyl sulfate (pH 7.5, 50°C, immobilized enzyme); Pseudoalteromonas carrageenovora [Xiao 2017]
- 1.02 mM for 4-ethylphenyl sulfate (pH 7.0, temperature not specified in the publication); Helix pomatia [Correia 2019]
- 1.05 mM for N-benzyloxycarbonyl-L-Phe-L-Tyr-O-sulfate; Aspergillus oryzae [Sampson 1975]
- 1.1 mM for 4-nitrocatechol sulfate; Rattus norvegicus [Amoscato 1991]
- 1.12 mM for 4-nitrophenyl sulfate (pH 7.4, 29.85°C, pressure: 120 MPa); Helix pomatia [Stawoska 2010]
- 1.15 mM for p-Nitrophenyl sulfate (6.5 nM purified arylsulfatase incubated at 45°C and at pH 7.0); Pseudoalteromonas carrageenovora [Kim 2005]
- 1.2 mM for 4-nitrophenyl sulfate (pH 7.08, 30°C); Helix pomatia [Stawoska 2010]
- 1.4 mM for p-cresyl sulfate (pH 7.0, temperature not specified in the publication); Helix pomatia [Correia 2019]
- 1.486 mM for N-acetyltyramine sulfate (pH 7.0, temperature not specified in the publication); Helix pomatia [Correia 2019]
- 1.5-2 mM for 4-nitrophenyl sulfate (pH 7.4, 24.85°C, pressure: 0.1 MPa); Helix pomatia [Stawoska 2010]
- 1.6 mM for 4-nitrophenyl sulfate (pH 7.4, 29.85°C, pressure: 5 MPa); Helix pomatia [Stawoska 2010]
- 1.61 mM for 4-nitrophenyl sulfate (pH 7.4, 29.85°C, pressure: 40 MPa); Helix pomatia [Stawoska 2010]
- 1.62 mM for 4-nitrophenyl sulfate (pH 7.4, 29.85°C, pressure: 80 MPa); Helix pomatia [Stawoska 2010]
- 1.8 mM for 4-nitrocatechol sulfate (arylsulfatase A); Homo sapiens [Shapira 1975]

References:
[Sampson 1975] Sampson, E.J.; Vergara, E.V.; Fedor, J.M.; Funk, M.O.; Benkovic, S.J. On the physical properties and mechanism of action of arylsulfate sulfohydrolase II from Aspergillus oryzae (1975), Arch. Biochem. Biophys., 169, 372-383.
[Delisle 1972] Delisle, G.J.; Milazzo, F.H. Characterization of arylsulfatase isoenzymes from Pseudomonas aeruginosa (1972), Can. J. Microbiol., 18, 561-568.
[Lien 1975] Lien, T.; Schreiner, O. Purification of a derepressible arylsulfatase from Chlamydomonas reinhardtii. Properties of the enzyme in intact cells and in purified state (1975), Biochim. Biophys. Acta, 384, 168-179.
[Okamura 1976] Okamura, H.; Yamada, T.; Murooka, Y.; Harada, T. Purification and properties of arylsulfatase of Klebsiella aerogenes. Identity of the enzymes formed by non-repressed and de-repressed synthesis (1976), Agric. Biol. Chem., 40, 2071-2076.
[De Hostos 1988] De Hostos, E.L.; Togasaki, R.K.; Grossman, A. Purification and biosynthesis of a derepressible periplasmic arylsulfatase from Chlamydomonas reinhardtii (1988), J. Cell Biol., 106, 29-37.
[Ueki 1995a] Ueki, T.; Sawada, Y.; Fukagawa, Y.; Oki, T. Arylsulfatase from Streptomyces griseorubiginosus S980-14 (1995), Biosci. Biotechnol. Biochem., 59, 1062-1068.
[Murooka 1980] Murooka, Y.; Yim, M.H.; Harada, T. Formation and purification of Serratia marcescens arylsulfatase (1980), Appl. Environ. Microbiol., 39, 812-817.
[Sakurai 1980] Sakurai, Y.; Isobe, K.; Shiota, H. Partial purification and some properties of an alkaline arylsulfatase produced by Aspergilllus fungi (1980), Agric. Biol. Chem., 44, 1-7.
[Roy 1987] Roy, A.B. Sulfatases from Helix pomatia (1987), Methods Enzymol., 143, 361-366.
[Farooqui 1987] Farooqui, A.A.; Hanson, W.L. Comparison of arylsulphatases from Eimeria tenella (parasite) and chicken caecum (host) (1987), Biochem. J., 242, 97-102.
[Collett 1980] Collett, R.A. Arylsulphatase activity in liver and gastrointestinal tract of sheep (1980), Biochem. Soc. Trans., 8, 343-344.
[Moriya 1980] Moriya, T.; Hoshi, M. Characterization and partial purification of arylsulfatase from the seminal plasma of the sea urchin, Strongylocentrotus intermedius (1980), Arch. Biochem. Biophys., 201, 216-223.
[Clark 1988] Clark, A.G.; Jowett, D.A. Purification and properties of an arylsulphatase from the digestive gland of Haliotis iris (1988), Comp. Biochem. Physiol. B, 89, 409-417.
[Sasaki 1987] Sasaki, H.; Akasaka, K.; Shimada, H.; Shiroya, T. Purification and characterization of arylsulfatase from sea urchin (Hemicentrotus pulcherrimus) embryos (1987), Comp. Biochem. Physiol. B, 88, 147-152.
[Droba 1986] Droba, M. Comparative studies on arylsulphatases from fowl testes and seminal plasma (1986), Folia Biol. (Krakow), 34, 55-72.
[Droba 1983] Droba, M.; Droba, B. Further studies on arylsulphatase activity from fowl seminal plasma (1983), Folia Biol. (Krakow), 31, 107-117.
[Shapira 1975] Shapira, E.; Nadler, H.L. Purification and some properties of soluble human liver arylsulfatases (1975), Arch. Biochem. Biophys., 170, 179-187.
[Knoess 1993] Knoess, W.; Glombitza, K.W. A phenylsulphatase from the marine brown alga Cystoseira tamariscifolia (1993), Phytochemistry, 32, 1119-1123.
[Beil 1995] Beil, S.; Kehrli, H.; James, P.; Staudenmann, W.; Cook, A.M.; Leisinger, T.; Kertesz, M.A. Purification and characterization of the arylsulfatase synthesized by Pseudomonas aeruginosa PAO during growth in sulfate-free medium and cloning of the arylsulfatase gene (atsA) (1995), Eur. J. Biochem., 229, 385-294.
[Strobel 1990] Strobel, G.; Werle, E.; Weicker, H. Isomer specifici kinetics of dopamine beta-hydroxylase and arylsulfatase towards catecholamine sulfates (1990), Biochem. Int., 20, 343-351.
[Amoscato 1991] Amoscato, A.A.; Brumfield, A.M.; Sansoni, S.B.; Herberman, R.B.; Chambers, W.H. Natural killer cell cytolytic granule-associated enzymes. I. Purification, characterization, and analyis of function of an enzyme with sulfatase activity (1991), J. Immunol., 147, 950-958.
[Ueki 1995b] Ueki, T.; Sawada, Y.; Fukagawa, Y.; Oki, T. A new type of Streptomycete arylsulfatase with high affinity to the sulfuryl moiety of the substrate (1995), Biosci. Biotechnol. Biochem., 59, 1069-1075.
[Balbaa 2006] Balbaa, M.; Bassiouny, K. In vitro effect of schistosomicidal drugs on hepatic arylsulfatase B from the schistosoma-infected mouse (2006), J. Enzyme Inhib. Med. Chem., 21, 81-85.
[Bognar 2006] Bognar, S.K.; Foretic, B.; Furac, I.; Vukelic, Z.; Grubesic, Z. Kinetics and activity of arylsulfatase A in leukocytes derived from patients with cerebral palsy (2006), Acta Pharm., 56, 95-104.
[Kim 2004] Kim, J.H.; Byun, D.S.; Godber, J.S.; Choi, J.S.; Choi, W.C.; Kim, H.R. Purification and characterization of arylsulfatase from Sphingomonas sp. AS6330 (2004), Appl. Microbiol. Biotechnol., 63, 553-559.
[Kusaikin 2006] Kusaikin, M.I.; Pesentseva, M.S.; Sil'chenko, A.S.; Avilov, S.A.; Sova, V.V.; Zviagintseva, T.N.; Stonik, V.A. [Aryl sulfatase of unusual specificity from the liver of marine mollusk Littorina kurila] (2006), Bioorg. Khim., 32, 71-79.
[Ferrante 2004] Ferrante, P.; Messali, S.; Ballabio, A.; Meroni, G. Identification and biochemical characterization of an avian sulfatase homologous to the human ARSE, the gene for X-linked chondrodysplasia punctata (2004), Gene, 336, 155-161.
[Kilic 2006] Kilic, M.; Lindsay, R.C. Arylsulphatase activity in milk and rennet from different sources (2006), Int. Dairy J., 16, 88-91.
[Lim 2004] Lim, J.M.; Jang, Y.H.; Kim, H.R.; Kim, Y.T.; Choi, T.J.; Kim, J.K.; Nam, S.W. Overexpression of arylsulfatase in E. coli and its application to desulfatation of agar (2004), J. Microbiol. Biotechnol., 14, 777-782.
[Kim 2005] Kim, D.E.; Kim, K.H.; Bae, Y.J.; Lee, J.H.; Jang, Y.H.; Nam, S.W. Purification and characterization of the recombinant arylsulfatase cloned from Pseudoalteromonas carrageenovora (2005), Protein Expr. Purif., 39, 107-115.
[Tokheim 2005] Tokheim, A.M.; Spannaus-Martin, D.J.; Martin, B.L. Evidence for the Cd(2+) activation of the aryl sulfatase from helix pomatia (2005), BioMetals, 18, 537-540.
[Matusiewicz 2005] Matusiewicz, M.; Krzystek-Korpacka, M.; Dabrowski, K. Characterization of arylsulfatase activity in brine shrimp, Artemia salina (2005), J. Exp. Mar. Biol. Ecol., 317, 175-187.
[Hanson 2006] Hanson, S.R.; Whalen, L.J.; Wong, C.H. Synthesis and evaluation of general mechanism-based inhibitors of sulfatases based on (difluoro)methyl phenyl sulfate and cyclic phenyl sulfamate motifs (2006), Bioorg. Med. Chem., 14, 8386-8395.
[Miura 2006] Miura, T.; Okamoto, K.; Yanase, H. Characterization of arylsulfatase formed by derepressed synthesis in Citrobacter braakii (2006), Biosci. Biotechnol. Biochem., 70, 1509-1512.
[Nino 2008] Nino, M.; Matos-Miranda, C.; Maeda, M.; Chen, L.; Allanson, J.; Armour, C.; Greene, C.; Kamaluddeen, M.; Rita, D.; Medne, L.; Zackai, E.; Mansour, S.; Superti-Furga, A.; Lewanda, A.; Bober, M.; Rosenbaum, K.; Braverman, N. Clinical and molecular analysis of arylsulfatase E in patients with brachytelephalangic chondrodysplasia punctata (2008), Am. J. Med. Genet. A, 146A, 997-1008.
[Olguin 2008] Olguin, L.F.; Askew, S.E.; ODonoghue, A.C.; Hollfelder, F. Efficient catalytic promiscuity in an enzyme superfamily: An arylsulfatase shows a rate acceleration of 10(13) for phosphate monoester hydrolysis (2008), J. Am. Chem. Soc., 130, 16547-16555.
[Frese 2008] Frese, M.A.; Schulz, S.; Dierks, T. Arylsulfatase G, a novel lysosomal sulfatase (2008), J. Biol. Chem., 283, 11388-11395.
[Stawoska 2010] Stawoska, I.; Gawda, S.; Bielak-Lakomska, M.; Brindell, M.; Lewinski, K.; Laidler, P.; Stochel, G. Mechanistic studies of the hydrolysis of p-nitrophenyl sulfate catalyzed by arylsulfatase from Helix pomatia (2010), J. Coord. Chem., 63, 2472-2487.
[Wiegmann 2013] Wiegmann, E.M.; Westendorf, E.; Kalus, I.; Pringle, T.H.; Luebke, T.; Dierks, T. Arylsulfatase K, a novel lysosomal sulfatase (2013), J. Biol. Chem., 288, 30019-30028.
[Correia 2019] Correia, M.; Ballet, C.; Meistermann, H.; Conway, L.; Globisch, D. Comprehensive kinetic and substrate specificity analysis of an arylsulfatase from Helix pomatia using mass spectrometry (2019), Bioorg. Med. Chem., 27, 955-962 .
[Stevenson 2015] Stevenson, B.J.; Waller, C.C.; Ma, P.; Li, K.; Cawley, A.T.; Ollis, D.L.; McLeod, M.D. Pseudomonas aeruginosa arylsulfatase a purified enzyme for the mild hydrolysis of steroid sulfates (2015), Drug Test. Anal., 7, 903-911 .
[Xiao 2017] Xiao, Q.; Yin, Q.; Ni, H.; Cai, H.; Wu, C.; Xiao, A. Characterization and immobilization of arylsulfatase on modified magnetic nanoparticles for desulfation of agar (2017), Int. J. Biol. Macromol., 94, 576-584 .
[Zhu 2017] Zhu, Y.; Liu, H.; Qiao, C.; Li, L.; Jiang, Z.; Xiao, A.; Ni, H. Characterization of an arylsulfatase from a mutant library of Pseudoalteromonas carrageenovora arylsulfatase (2017), Int. J. Biol. Macromol., 96, 370-376 .
[Wang 2015] Wang, X.; Duan, D.; Xu, J.; Gao, X.; Fu, X. Characterization of a novel alkaline arylsulfatase from Marinomonas sp. FW-1 and its application in the desulfation of red seaweed agar (2015), J. Ind. Microbiol. Biotechnol., 42, 1353-1362 .
[Gao 2015] Gao, C.; Jin, M.; Yi, Z.; Zeng, R. Characterization of a recombinant thermostable arylsulfatase from deep-sea bacterium Flammeovirga pacifica (2015), J. Microbiol. Biotechnol., 25, 1894-1901 .
[Jain 2021] Jain, A.; Correia, M.S.P.; Meistermann, H.; Vujasinovic, M.; Loehr, J.M.; Globisch, D. Comparison of two arylsulfatases for targeted mass spectrometric analysis of microbiota-derived metabolites (2021), J. Pharm. Biomed. Anal., 195, 113818.